CTP biosynthesis via de novo pathway in Thermococcus gammatolerans (strain DSM 15229 / JCM 11827 / EJ3)

Class: Pyrimidine metabolism

Sub-pathway: UDP from UMP (UMPK route)
Step 1 of 1: Uridylate kinase, gene pyrH (TGAM_0361), UniProt C5A3Q1, EC 2.7.4.22
  UMP + ATP = UDP + ADP [RHEA:24400]
  Regulation: Inhibited by UTP.
  Location: Cytoplasm
  Function: Catalyzes the reversible phosphorylation of UMP to UDP.
  Evidence for the pathway: by sequence model

Sub-pathway: CTP from UDP
Step 2 of 2: CTP synthase, gene pyrG (TGAM_1661), UniProt C5A7F1, EC 6.3.4.2
  UTP + L-glutamine + ATP + H2O = CTP + L-glutamate + ADP + phosphate + 2 H(+) [RHEA:26426]
  L-glutamine + H2O = L-glutamate + NH4(+) [RHEA:15889]
  UTP + NH4(+) + ATP = CTP + ADP + phosphate + 2 H(+) [RHEA:16597]
  Regulation: Allosterically activated by GTP, when glutamine is the substrate; GTP has no effect on the reaction when ammonia is the substrate. The allosteric effector GTP functions by stabilizing the protein conformation that binds the tetrahedral intermediate(s) formed during glutamine hydrolysis. Inhibited by the product CTP, via allosteric rather than competitive inhibition.
  Function: Catalyzes the ATP-dependent amination of UTP to CTP with either L-glutamine or ammonia as the source of nitrogen. Regulates intracellular CTP levels through interactions with the four ribonucleotide triphosphates.
  Evidence for the pathway: by sequence model
